Organism: Schizosaccharomyces pombe
Source: Gene Ontology annotations (PomBase)

Activated targets (1):
- mat2-Pc (SPMTR.01), silenced P-specific polypeptide Pc: target of positive regulation of transcription by RNA polymerase II, mutant phenotype, during or as part of cellular response to nitrogen starvation, PMID 2328719

Regulon: map1 regulon
Regulator gene: SPAC11E3.06, DNA-binding transcription factor, MADS-box Map1
